A pathway in Caenorhabditis elegans.

Steps of the pathway (the order is not curated; it follows the arrows of the diagram):
1. HPLA leads to DCAR-1
2. DCAR-1 stimulates GPA-12(Galpha)
3. GPA-12(Galpha) leads to PLC-3
4. PIP2 is converted to DAG
5. PIP2 is converted to IP3
6. DAG leads to TPA-1(PKC delta)
7. TPA-1(PKC delta) stimulates TIR-1B
8. TIR-1B stimulates NSY-1
9. NSY-1 leads to SEK-1
10. SEK-1 leads to PMK-1
11. PMK-1 stimulates STA-2
12. STA-2 modifies STA-2
13. PKC-3 leads to NSY-1 (dashed line)
14. DBL-1 leads to SMA-6 (Results indicate that sma-6 acts in the epidermis to regulate cnc-2 expression and suggest that SMA-6 and DAF-4 act in the cell-autonomous way to transduce a DBL-1 signal associated with fungal infection.; PMID 19198592)
15. SMA-6 stimulates SMA-3
16. SMA-3 stimulates SNF-12 (dashed line; Epistatic relationship between SMA-3 and SNF-12 is unknown)
17. SNF-12 -- STA-2
18. STA-2 -- STA-2 [nucleus]
19. STA-2 [nucleus] -> cnc-2 [nucleus] (transcription/translation)
20. STA-2 [nucleus] -- AMPs [nucleus]
21. SNF-12 -- STA-2 (SNF-12 physically interacts with STA-2, possibly tethering STA-2 in the cytosol. STA-2 and SNF-12 function together to regulate AMP gene expression.; PMID 21575913)
22. STA-2 [nucleus] -> nlp-29 [nucleus] (transcription/translation)

Also drawn, without a connecting line: RACK-1(Gbeta); NIPI-3; EGL-8 (PLCbeta); DAF-4; NIPI-4; ELT-3 [nucleus]

Gene products (20): dbl-1, nipi-4, elt-3, dcar-1, snf-12, sma-3, cnc-2, nlp-29, pmk-1, sek-1, nsy-1, pkc-3, tir-1, tpa-1, plc-3, gpa-12, nipi-3, rack-1, egl-8, sta-2

Small molecules: PIP2 (CHEBI:18348), IP3 (CHEBI:16595), DAG (CHEBI:18035), HPLA (HMDB0000755)

This is the pathway: Immune responses in the epidermis
Organism: Caenorhabditis elegans. WikiPathways WP2233.
Classified as: signaling pathway in the innate immune response

"Regulation of immune responses in the epidermis by two largely parallel pathways. The p38 MAPK pathway (proteins in this pathway are in black letters) regulates the expression nlp-29, an AMP-encoding gene. A second AMP, encoded by cnc-2, is regulated by neuronally expressed dbl-1 that
actives TGFb pathway (blue letters) in the epidermis. The identity of the neurones and whether G-protein signalling is required for neuronal secretion of DBL-1 is not known."

Linked pathways: NonCanonical DBL-1 TGF-beta pathway; p38 MAPK pathway
Diagram labels: Epidermis
Notes on components:
- DAG: diacylglycerol
- NIPI-4: NIPI-4 phenocopies STA-2 and SNF-12
- HPLA: Through targeted metabolomics analysis we identified the tyrosine derivative 4-hydroxyphenyllactic acid (HPLA) as an endogenous ligand. Our findings reveal DCAR-1 and its cognate ligand HPLA to be triggers of the epidermal innate immune response in C. elegans and highlight the ancient role of GPCRs in host defense.
- SMA-3: Neither SMA-2 nor SMA-4 are required in this DBL-1 triggered response
Literature for components:
- DBL-1: PMID 19198592
- HPLA: PMID 25086774
- DCAR-1: PMID 25086774
- SMA-3: PMID 19198592
References:
- Ewbank JJ (2006) Signaling in the immune response. WormBook. PMID 18050470
- Zugasti O et al. (2009) Neuroimmune regulation of antimicrobial peptide expression by a noncanonical TGF-beta signaling pathway in Caenorhabditis elegans epidermis. Nat Immunol. PMID 19198592
- Dierking K et al. (2011) Unusual regulation of a STAT protein by an SLC6 family transporter in C. elegans epidermal innate immunity. Cell Host Microbe. PMID 21575913
- Zugasti O et al. (2014) Activation of a G protein-coupled receptor by its endogenous ligand triggers the innate immune response of Caenorhabditis elegans. Nat Immunol. PMID 25086774